MNXR176696: L-serine-phosphatidylethanolamine phosphatidyltransferase

Reaction: ethanolamine (MNXM218) + 1-octadecanoyl-2-(9Z,12Z-octadecadienoyl)-sn-glycero-3-phosphoserine (MNXM32536) = 1-stearoyl-2-linoleoyl-sn-glycero-3-phosphoethanolamine zwitterion (MNXM32534) + L-serine (MNXM737787)
Mass and charge balanced.
EC numbers: 2.7.8.29 (L-serine-phosphatidylethanolamine phosphatidyltransferase)

The same reaction in each source database:
- ModelSEED rxn23682 (L-serine-phosphatidylethanolamine phosphatidyltransferase; L-1-phosphatidylethanolamine:L-serine phosphatidyltransferase; PTDSS2 (gene name); RXN-1382.c.metaexp.CPD-8290_CPD-8337; phosphatidylserine synthase 2; serine-exchange enzyme II): L-Serine + 1-18:0-2-18:2-phosphatidylethanolamine = Aminoethanol + 1-18:0-2-18:2-phosphatidylserine
- ModelSEED rxn37201 (L-serine-phosphatidylethanolamine phosphatidyltransferase; L-1-phosphatidylethanolamine:L-serine phosphatidyltransferase; PTDSS2 (gene name); RXN-1382.e.metaexp.CPD-8290_CPD-8337; phosphatidylserine synthase 2; serine-exchange enzyme II): L-Serine + 1-18:0-2-18:2-phosphatidylethanolamine = Aminoethanol + 1-18:0-2-18:2-phosphatidylserine
